Crossover patterning in plants
Crossover patterning in plants. Andrew Lloyd. Plant Reprod. 2023;36(1):55-72. PMC9957876, F1

Model of meiotic recombination/DNA repair pathways in plants. Meiosis begins with the assembly of a proteinaceous axis (incorporating ASY1 and ASY3), which forms the base of chromatin loops, and the programmed induction of DNA double-strand breaks by SPO11-1, SPO11-2 and MTOPVIB. Following DSB induction, DNA ends are resected, and the single-stranded overhangs bound by DMC1 and RAD51 to mediate inter-homologue strand-invasion/D-loop formation. These joint molecules are then processed by numerous parallel pathways to be resolved as crossovers or non-crossovers. DSBs can also be repaired without inter-homologue invasion via the sister chromatid. While hundreds of DSBs are induced at the beginning of meiosis, only a small percentage become crossovers. Many recombination intermediates initially enter the class I (ZMM) crossover pathway and have early association with ZMM proteins including HEI10. However, most intermediates exit this pathway and lose their association with HEI10 (HEI10 coarsening) so that by late pachytene, only the few intermediates destined to become class I crossovers remain. These class I crossovers account for ~ 70–90% of crossovers in plants. Joint-molecules/recombination intermediates not destined to become class I crossovers have several potential fates. Helicases (FANCM, RECQ4) and associated proteins disassemble recombination intermediates and promote non-crossover formation via synthesis dependent strand annealing (SDSA) or double Holiday junction (dHJ) dissolution. Other intermediates may be resolved as class II crossovers via partially redundant pathways involving MUS81 and FANCD2. This model is based on that described in (Mercier et al. ), incorporating data from (Morgan et al. ).

Automatic matches of the figure's words to Homo sapiens gene names (unchecked): MUS81, DMC1, FANCM, TOP3A
